Reaction class: C1b-C1b:O7a+*-*+S3a:C1c-C1c
KEGG reaction class RC02876 (atom-type changes at the reaction centre, the different atoms and the matched atoms)

Substrate-product pairs:
  O-Acetyl-L-serine / S-Sulfo-L-cysteine

Reactions:
  O-Acetyl-L-serine + Thiosulfate <=> S-Sulfo-L-cysteine + Acetate (R03132)

Pathways:
  Cysteine and methionine metabolism (rn00270)
  Metabolic pathways (rn01100)
  Biosynthesis of amino acids (rn01230)

Orthologs:
  S-sulfo-L-cysteine synthase (O-acetyl-L-serine-dependent) [EC:2.5.1.144] (K12339)
  S-sulfo-L-cysteine synthase (O-acetyl-L-serine-dependent) [EC:2.5.1.144] (K22846)
